Tyrosine degradation pathway comprises a 5-step enzymatic conversion from tyrosine to fumarate and acetoacetate
High-throughput quantification of ochronotic pigment formation in Escherichia coli to evaluate the potency of human 4-hydroxyphenylpyruvate dioxygenase inhibitors in multi-well format. Jessie Neuckermans, et al. MethodsX. 2021;8:101181. PMC7749435, F1

Tyrosine degradation pathway comprises a 5-step enzymatic conversion from tyrosine to fumarate and acetoacetate. Tyrosine derives from the diet or hydroxylation of phenylalanine by phenylalanine hydroxylase and is converted to 4-hydroxyphenylpyruvate (HPP) by tyrosine aminotransferase, the first step in the tyrosine catabolism. Further, 4-HPD catalyzes the formation of homogentisate (HGA) out of HPP, which is converted to maleylacetoacetate (MAA) by homogentisate dioxygenase. Excess of HGA can accumulate, auto-oxidize and polymerize to an ochronotic pigment, i.e. pyomelanin. The penultimate step comprises the conversion of MAA to fumarylacetoacetate (FAA) by maleylacetoacetate isomerase. Lastly, FAA will be broken down to fumarate and acetoacetate by the final enzyme fumarylacetoacetate hydrolase (FAH). When FAH functionality is deficient, MAA and FAA can also be converted into succinylacetone which inhibits the porphobilinogen synthesis. 5 different TIMD are related to an inefficient or deficient enzyme in this pathway.

Text mining of the figure suggests these Homo sapiens genes: HGD
